Organisms with evidence: Streptomyces galilaeus, Streptomyces peucetius, Streptomyces sp. C5
Source: MetaCyc
The source copy stores no step order; order and directions below are inferred from shared metabolites.

Steps:
1. propanoyl-CoA + 9 malonyl-CoA + an [acp] domain within a polyketide synthase + 9 H+ => 3,5,7,9,11,13,15,17,19-nonaoxohenicosanoyl-[acp] + 9 CO2 + 10 coenzyme A (EC 2.3.1.-)
   enzyme: aclacinomycin polyketide synthase [Streptomyces galilaeus], encoded by aknD (Q9L549) + aknC (Q9L550) + aknB (Q9L551) + aknE2 (Q9L548) + aknF (Q9L547)
   enzyme: daunorubicin polyketide synthase [Streptomyces peucetius], encoded by dpsG (Q9ZAU0) + dpsB (Q54815) + dpsA (Q54814) + dpsC (Q54816) + dpsD (Q54817)
   follows step 3
2. 3,5,7,9,11,13,15,17,19-nonaoxohenicosanoyl-[acp] + NADPH + H+ => 9-hydroxy-3,5,7,11,13,15,17,19-octaoxohenicosanoyl-[acp] + NADP+ (EC 1.1.1.-)
   enzyme: 3,5,7,9,11,13,15,17,19-nonaoxohenicosanoate reductase [Streptomyces galilaeus], encoded by aknA (Q9L553)
   enzyme: 3,5,7,9,11,13,15,17,19-nonaoxohenicosanoate reductase [Streptomyces peucetius], encoded by dpsE (Q54812)
3. 9-hydroxy-3,5,7,11,13,15,17,19-octaoxohenicosanoyl-[acp] => 6-[3-hydroxy-2-(3,5,7-trioxononanoyl)phenyl]-3,5-dioxohexanoate + an [acp] domain within a polyketide synthase + H2O + H+ (EC 4.2.1.-)
   enzyme: 9-hydroxy-3,5,7,11,13,15,17,19-octaoxohenicosanoate aromatase [Streptomyces galilaeus], encoded by aknE1 (Q9L554)
   enzyme: 9-hydroxy-3,5,7,11,13,15,17,19-octaoxohenicosanoate aromatase [Streptomyces peucetius], encoded by dpsF (Q54811)
4. 6-[3-hydroxy-2-(3,5,7-trioxononanoyl)phenyl]-3,5-dioxohexanoate => 12-deoxyaklanoate + 2 H2O (EC 4.2.1.-)
   enzyme: 6-[3-hydroxy-2-(3,5,7-trioxononanoyl)phenyl]-3,5-dioxohexanoate cyclase/dehydratase [Streptomyces peucetius], encoded by dpsY (O68500)
5. 12-deoxyaklanoate + oxygen => aklanonate + H2O (EC 1.13.12.-)
   enzyme: aklanoate anthrone monooxygenase [Streptomyces peucetius], encoded by dnrG (Q54813)
   enzyme: aklanoate anthrone monooxygenase [Streptomyces sp. C5], encoded by dauG (Q55222)
   enzyme: aklanoate anthrone monooxygenase [Streptomyces galilaeus], encoded by aknX (Q8VWB4)
6. S-adenosyl-L-methionine + aklanonate => S-adenosyl-L-homocysteine + methyl aklanonate (EC 2.1.1.288)
   enzyme: aklanonic acid methyltransferase [Streptomyces sp. C5], encoded by dauC (Q55214)
   enzyme: aklanoate methyltransferase [Streptomyces galilaeus], encoded by aknG (Q9L546)
7. methyl aklanonate => aklaviketone (EC 5.5.1.23)
   enzyme: aklanonoate methyl ester cyclase [Streptomyces galilaeus], encoded by aknH (O52646)
   enzyme: aklanonic acid methyl ester cyclase [Streptomyces sp. C5], encoded by dauD (Q55215)
8. aklaviketone + NADPH + H+ => aklavinone + NADP+ (EC 1.1.1.362)
   enzyme: aklaviketone reductase [Streptomyces sp. C5], encoded by dauE (Q53882)
   enzyme: aklaviketone reductase [Streptomyces galilaeus], encoded by aknU (Q9L4U4)
9. aklavinone + dTDP-β-L-rhodosamine => aclacinomycin T + dTDP + H+ (EC 2.4.1.326)
   enzyme: L-rhodosaminyltransferase [Streptomyces galilaeus], encoded by aknS (Q9L4U6)
10. aclacinomycin T + dTDP-2-deoxy-β-L-fucose => aclacinomycin S + dTDP + H+ (EC 2.4.1.327)
   enzyme: 2-deoxy-β-L-fucosyltransferase [Streptomyces galilaeus], encoded by aknK (Q9L555)
11. aclacinomycin S + dTDP-L-rhodinose => aclacinomycin N + dTDP + H+ (EC 2.4.1.327)
   enzyme: L-rhodinosyltransferase [Streptomyces galilaeus], encoded by aknK (Q9L555)
12. aclacinomycin N + oxygen => aclacinomycin A + hydrogen peroxide (EC 1.1.3.45)
   enzyme: aclacinomycin N oxidase [Streptomyces galilaeus], encoded by aknOx (Q0PCD7); cofactors: FAD; located in extracellular space
13. aclacinomycin A + oxygen => aclacinomycin Y + hydrogen peroxide (EC 1.3.3.14)
   enzyme: aclacinomycin A oxidase [Streptomyces galilaeus], encoded by aknOx (Q0PCD7); cofactors: FAD; located in extracellular space

Genes (27): aknD, aknC, aknB, aknE2, aknF, dpsG, dpsB, dpsA, dpsC, dpsD, aknA, dpsE, aknE1, dpsF, dpsY, dnrG, dauG, aknX, dauC, aknG, aknH, dauD, dauE, aknU, aknS, aknK, aknOx

The pathway described above is: aclacinomycin biosynthesis

Identifier: PWY-7354
Synonyms: aclacinomycin A biosynthesis; aclacinomycin N biosynthesis; aclacinomycin Y biosynthesis
Pathway class: Antibiotic Biosynthesis
Expected taxonomic range: Streptomycetaceae
